NAD (part 1 of 2)
Homo sapiens, Comparative Toxicogenomics Database, MeSH D009243

NAD results in increased expression of mRNA:
- GALNT1, MUC2 (PMID 29935245)
- IGFBP1 (PMID 32781018)

NAD results in decreased expression of protein:
- BAX, TP53 (PMID 12390773)

NAD affects the activity of protein:
- SDR16C5 (PMID 18926804)
- SMPD2 (PMID 20518072)

NAD results in increased expression of protein:
- BCL2 (PMID 12390773)

NAD results in increased ADP-ribosylation of protein:
- ERCC6 (PMID 25440059)

NAD results in decreased activity of protein:
- SPHK1 (PMID 20518072)

Interactions in context:
- NAD promotes the reaction [AKR1A1 protein affects the chemical synthesis of benzo(a)pyrene-7,8-dione] (PMID 15720144)
- NAD promotes the reaction [AKR1A1 protein affects the metabolism of and results in increased activity of benzo(a)pyrene 7,8-dihydrodiol] (PMID 15720144)
- [AKR1C1 protein co-treated with NAD] results in increased oxidation of acenaphthene-1-ol (PMID 25446855)
- dichloro(4-cymene)ruthenium(II) analog inhibits the reaction [[AKR1C1 protein co-treated with NAD] results in increased oxidation of acenaphthene-1-ol] (PMID 25446855)
- dichloro(4-cymene)ruthenium(II) inhibits the reaction [[AKR1C1 protein co-treated with NAD] results in increased oxidation of acenaphthene-1-ol] (PMID 25446855)
- Ruthenium Compounds analog inhibits the reaction [[AKR1C1 protein co-treated with NAD] results in increased oxidation of acenaphthene-1-ol] (PMID 25446855)
- [AKR1C2 protein co-treated with NAD] results in increased oxidation of acenaphthene-1-ol (PMID 25446855)
- dichloro(4-cymene)ruthenium(II) analog inhibits the reaction [[AKR1C2 protein co-treated with NAD] results in increased oxidation of acenaphthene-1-ol] (PMID 25446855)
- dichloro(4-cymene)ruthenium(II) inhibits the reaction [[AKR1C2 protein co-treated with NAD] results in increased oxidation of acenaphthene-1-ol] (PMID 25446855)
- Ruthenium Compounds analog inhibits the reaction [[AKR1C2 protein co-treated with NAD] results in increased oxidation of acenaphthene-1-ol] (PMID 25446855)
- [AKR1C3 protein co-treated with NAD] results in increased oxidation of acenaphthene-1-ol (PMID 25446855)
- dichloro(4-cymene)ruthenium(II) analog inhibits the reaction [[AKR1C3 protein co-treated with NAD] results in increased oxidation of acenaphthene-1-ol] (PMID 25446855)
- dichloro(4-cymene)ruthenium(II) inhibits the reaction [[AKR1C3 protein co-treated with NAD] results in increased oxidation of acenaphthene-1-ol] (PMID 25446855)
- Ruthenium Compounds analog inhibits the reaction [[AKR1C3 protein co-treated with NAD] results in increased oxidation of acenaphthene-1-ol] (PMID 25446855)
- 6-chloro-2,3,4,9-tetrahydro-1H-carbazole-1-carboxamide inhibits the reaction [NAD inhibits the reaction [Oleic Acid results in decreased phosphorylation of AKT1 protein]] (PMID 25536389)
- NAD inhibits the reaction [Oleic Acid results in decreased phosphorylation of AKT1 protein] (PMID 25536389)
- [N-(oxo-5,6-dihydrophenanthridin-2-yl)-N,N-dimethylacetamide hydrochloride co-treated with NAD] inhibits the reaction [Oleic Acid results in decreased phosphorylation of AKT1 protein] (PMID 25536389)
- ALDH1A1 protein binds to and results in increased reduction of NAD (PMID 25450233)
- [ALDH1A1 protein binds to NAD] which results in increased oxidation of propionaldehyde (PMID 25450233)
- [ALDH1A1 protein co-treated with NAD] results in increased oxidation of aldophosphamide (PMID 10856427)
- [ALDH1A1 protein co-treated with NAD] results in increased oxidation of propionaldehyde (PMID 10559215, 10856427)
- [ALDH1A1 protein co-treated with NAD] results in increased oxidation of Retinaldehyde (PMID 10559215)
- NAD binds to and results in increased activity of ALDH1A1 protein (PMID 25450233)
- [NAD co-treated with propionaldehyde] inhibits the reaction [Acrolein results in decreased activity of ALDH1A1 protein] (PMID 22339434)
- NAD inhibits the reaction [Acrolein binds to and results in decreased activity of ALDH1A1 protein] (PMID 22339434)
- [ALDH1B1 protein co-treated with NAD] results in increased metabolism of Acetaldehyde (PMID 7779080)
- [ALDH1B1 protein co-treated with NAD] results in increased metabolism of propionaldehyde (PMID 7779080)
- ALDH2 protein binds to NAD (PMID 23295226)
- [ALDH2 protein co-treated with NAD] results in increased oxidation of Retinaldehyde (PMID 10559215)
- NAD inhibits the reaction [Acrolein binds to and results in decreased activity of ALDH2 protein] (PMID 22339434)
- NAD inhibits the reaction [[Ethanol co-treated with Lead] results in decreased expression of and results in decreased activity of ALDH2 protein] (PMID 37142061)
- NAD inhibits the reaction [Ethanol results in decreased expression of and results in decreased activity of ALDH2 protein] (PMID 37142061)
- [ALDH3A1 protein co-treated with NAD] results in increased oxidation of aldophosphamide (PMID 10856427)
- [ALDH3A1 protein co-treated with NAD] results in increased oxidation of benzaldehyde (PMID 10856427)
- NAD binds to and results in increased activity of BDH1 protein (PMID 25526675)
- NAD binds to and results in increased activity of BDH2 protein (PMID 25526675)
- CAT protein inhibits the reaction [[2-phenylphenol metabolite co-treated with NAD co-treated with Copper] results in increased mutagenesis of HRAS gene] (PMID 10334203)
- CAT protein inhibits the reaction [[2-phenylphenol metabolite co-treated with NAD co-treated with Copper] results in increased mutagenesis of TP53 gene] (PMID 10334203)
- NAD binds to and results in increased activity of CBR4 protein (PMID 25526675)
- CHRNA9 protein promotes the reaction [NAD inhibits the reaction [3'-O-(4-benzoyl)benzoyladenosine 5'-triphosphate results in increased secretion of IL1B protein]] (PMID 29642561)
- [MTARC1 protein co-treated with CYB5B protein co-treated with CYB5R3 protein co-treated with NAD] results in increased reduction of sulfamethoxazole hydroxylamine (PMID 25170804)
- [MTARC2 protein co-treated with CYB5B protein co-treated with CYB5R3 protein co-treated with NAD] results in increased reduction of sulfamethoxazole hydroxylamine (PMID 25170804)
- CYB5R3 protein binds to NAD (PMID 16469290)
- 1,2-naphthoquinone inhibits the reaction [[[DCXR protein co-treated with NAD] results in increased reduction of Diacetyl] which results in increased chemical synthesis of Acetoin] (PMID 28595002)
- 1,4-naphthoquinone inhibits the reaction [[[DCXR protein co-treated with NAD] results in increased reduction of Diacetyl] which results in increased chemical synthesis of Acetoin] (PMID 28595002)
- 9,10-phenanthrenequinone inhibits the reaction [[[DCXR protein co-treated with NAD] results in increased reduction of Diacetyl] which results in increased chemical synthesis of Acetoin] (PMID 28595002)
- [DCXR protein co-treated with NAD] results in increased chemical synthesis of Acetoin (PMID 28595002)
- [DCXR protein co-treated with NAD] results in increased reduction of Diacetyl (PMID 28595002)
- [[DCXR protein co-treated with NAD] results in increased reduction of Diacetyl] which results in increased chemical synthesis of Acetoin (PMID 28595002)
- [DCXR protein co-treated with NAD] results in increased reduction of Xylulose (PMID 28595002)
- Vitamin K 3 inhibits the reaction [[[DCXR protein co-treated with NAD] results in increased reduction of Diacetyl] which results in increased chemical synthesis of Acetoin] (PMID 28595002)
- DEK protein results in increased oxidation of NAD (PMID 28558019)
- NAD binds to and results in increased activity of DHRS9 protein (PMID 25526675)
- [epigallocatechin gallate results in decreased activity of ENOX2 protein] which results in increased abundance of NAD (PMID 20518072)
- [phenoxodiol results in decreased activity of ENOX2 protein] which results in increased abundance of NAD (PMID 20518072)
- ERCC6 gene mutant form promotes the reaction [N-(oxo-5,6-dihydrophenanthridin-2-yl)-N,N-dimethylacetamide hydrochloride results in increased abundance of NAD] (PMID 25440059)
- ERCC6 gene mutant form results in increased metabolism of NAD (PMID 25440059)
- ERCC6 inhibits the reaction [NAD results in increased activity of PARP1 protein] (PMID 25440059)
- NAD binds to and results in increased activity of GALE protein (PMID 25526675)
- Adenosine Diphosphate inhibits the reaction [[GAPDH protein co-treated with NAD co-treated with Glyceraldehyde 3-Phosphate co-treated with Glutathione] results in increased reduction of sodium arsenite analog] (PMID 15788719)
- Adenosine Triphosphate inhibits the reaction [[GAPDH protein co-treated with NAD co-treated with Glyceraldehyde 3-Phosphate co-treated with Glutathione] results in increased reduction of sodium arsenite analog] (PMID 15788719)
- [GAPDH protein co-treated with NAD co-treated with Glyceraldehyde 3-Phosphate co-treated with Glutathione] results in increased reduction of sodium arsenite analog (PMID 15788719)
- NAD analog inhibits the reaction [[GAPDH protein co-treated with NAD co-treated with Glyceraldehyde 3-Phosphate co-treated with Glutathione] results in increased reduction of sodium arsenite analog] (PMID 15788719)
- NADP inhibits the reaction [[GAPDH protein co-treated with NAD co-treated with Glyceraldehyde 3-Phosphate co-treated with Glutathione] results in increased reduction of sodium arsenite analog] (PMID 15788719)
- 6-chloro-2,3,4,9-tetrahydro-1H-carbazole-1-carboxamide inhibits the reaction [NAD inhibits the reaction [Oleic Acid results in decreased phosphorylation of GSK3B protein]] (PMID 25536389)
- GSK3B protein mutant form results in increased abundance of NAD metabolite (PMID 25246272)
- NAD inhibits the reaction [Oleic Acid results in decreased phosphorylation of GSK3B protein] (PMID 25536389)
- [N-(oxo-5,6-dihydrophenanthridin-2-yl)-N,N-dimethylacetamide hydrochloride co-treated with NAD] inhibits the reaction [Oleic Acid results in decreased phosphorylation of GSK3B protein] (PMID 25536389)
- HADH protein results in increased metabolism of NAD (PMID 10600649)
- [Celecoxib co-treated with NAD] binds to HPGD protein (PMID 25526675)
- [Diclofenac co-treated with NAD] binds to HPGD protein (PMID 25526675)
- [Dinoprostone co-treated with NAD] binds to HPGD protein (PMID 25526675)
- [Fenoprofen co-treated with NAD] binds to HPGD protein (PMID 25526675)
- [Indomethacin co-treated with NAD] binds to HPGD protein (PMID 25526675)
- [Ketoprofen co-treated with NAD] binds to HPGD protein (PMID 25526675)
- NAD binds to and results in increased activity of HPGD protein (PMID 25526675)
- [Niflumic Acid co-treated with NAD] binds to HPGD protein (PMID 25526675)
- [Pioglitazone co-treated with NAD] binds to HPGD protein (PMID 25526675)
- [Rosiglitazone co-treated with NAD] binds to HPGD protein (PMID 25526675)
- [2-phenylphenol metabolite co-treated with NAD co-treated with Copper] results in increased mutagenesis of HRAS gene (PMID 10334203)
- bathocuproine inhibits the reaction [[2-phenylphenol metabolite co-treated with NAD co-treated with Copper] results in increased mutagenesis of HRAS gene] (PMID 10334203)
- [Androstane-3,17-diol co-treated with NAD] binds to HSD11B1 protein (PMID 25526675)
- [Disulfiram co-treated with NAD] binds to HSD11B1 protein (PMID 25526675)
- [Estradiol co-treated with NAD] binds to HSD11B1 protein (PMID 25526675)
- [Quercetin co-treated with NAD] binds to HSD11B1 protein (PMID 25526675)
- [Testosterone co-treated with NAD] binds to HSD11B1 protein (PMID 25526675)
- HSD11B2 protein results in increased reduction of NAD (PMID 26859423)
- Ziram inhibits the reaction [HSD11B2 protein results in increased reduction of NAD] (PMID 26859423)
- [20-hydroxycholesterol co-treated with NAD] binds to HSD17B10 protein (PMID 25526675)
- [Androstane-3,17-diol co-treated with NAD] binds to HSD17B10 protein (PMID 25526675)
- [cholest-5-en-3 beta,7 alpha-diol co-treated with NAD] binds to HSD17B10 protein (PMID 25526675)
- [Cholestanol co-treated with NAD] binds to HSD17B10 protein (PMID 25526675)
- NAD binds to and results in increased activity of HSD17B10 protein (PMID 25526675)
- [Pregnanolone co-treated with NAD] binds to HSD17B10 protein (PMID 25526675)
- [Progesterone co-treated with NAD] binds to HSD17B10 protein (PMID 25526675)
- NAD binds to and results in increased activity of HSD17B11 protein (PMID 25526675)
- NAD binds to and results in increased activity of HSD17B13 protein (PMID 25526675)
- NAD binds to and results in increased activity of HSD17B14 protein (PMID 25526675)
- NAD binds to and results in increased activity of HSD17B2 protein (PMID 25526675)
- NAD binds to and results in increased activity of HSD17B4 protein (PMID 25526675)
- NAD binds to and results in increased activity of HSD17B6 protein (PMID 25526675)
- [Gossypol co-treated with NAD] binds to HSD17B8 protein (PMID 25526675)
- NAD binds to and results in increased activity of HSD3B1 protein (PMID 25526675)
- NAD binds to and results in increased activity of HSD3B2 protein (PMID 25526675)
- NAD binds to and results in increased activity of HSD3B7 protein (PMID 25526675)
- NAD inhibits the reaction [[Medroxyprogesterone Acetate co-treated with Cyclic AMP] results in increased expression of IGFBP1 mRNA] (PMID 32781018)
- 2-chloro-N6-methyl-(N)-methanocarba-2'-deoxyadenosine-3',5'-bisphosphate inhibits the reaction [NAD inhibits the reaction [3'-O-(4-benzoyl)benzoyladenosine 5'-triphosphate results in increased secretion of IL1B protein]] (PMID 29642561)
- 6-(bromomethylene)tetrahydro-3-(1-naphthaleneyl)-2H-pyran-2-one inhibits the reaction [NAD inhibits the reaction [3'-O-(4-benzoyl)benzoyladenosine 5'-triphosphate results in increased secretion of IL1B protein]] (PMID 29642561)
- arachidonyltrifluoromethane inhibits the reaction [NAD inhibits the reaction [3'-O-(4-benzoyl)benzoyladenosine 5'-triphosphate results in increased secretion of IL1B protein]] (PMID 29642561)
- Bungarotoxins inhibits the reaction [NAD inhibits the reaction [3'-O-(4-benzoyl)benzoyladenosine 5'-triphosphate results in increased secretion of IL1B protein]] (PMID 29642561)
- conotoxin alpha-RgIA, Conus regius analog inhibits the reaction [NAD inhibits the reaction [3'-O-(4-benzoyl)benzoyladenosine 5'-triphosphate results in increased secretion of IL1B protein]] (PMID 29642561)
- conotoxin alpha-RgIA, Conus regius analog inhibits the reaction [[NAD results in increased secretion of Biological Factors] inhibits the reaction [3'-O-(4-benzoyl)benzoyladenosine 5'-triphosphate results in increased secretion of IL1B protein]] (PMID 29642561)
- Mecamylamine inhibits the reaction [NAD inhibits the reaction [3'-O-(4-benzoyl)benzoyladenosine 5'-triphosphate results in increased secretion of IL1B protein]] (PMID 29642561)
- NAD inhibits the reaction [3'-O-(4-benzoyl)benzoyladenosine 5'-triphosphate results in increased secretion of IL1B protein] (PMID 29642561)
- [NAD results in increased secretion of Biological Factors] inhibits the reaction [3'-O-(4-benzoyl)benzoyladenosine 5'-triphosphate results in increased secretion of IL1B protein] (PMID 29642561)
- P2RY11 protein promotes the reaction [NAD inhibits the reaction [3'-O-(4-benzoyl)benzoyladenosine 5'-triphosphate results in increased secretion of IL1B protein]] (PMID 29642561)
- P2RY1 protein promotes the reaction [NAD inhibits the reaction [3'-O-(4-benzoyl)benzoyladenosine 5'-triphosphate results in increased secretion of IL1B protein]] (PMID 29642561)
- PLA2G6 protein promotes the reaction [NAD inhibits the reaction [3'-O-(4-benzoyl)benzoyladenosine 5'-triphosphate results in increased secretion of IL1B protein]] (PMID 29642561)
- Strychnine inhibits the reaction [NAD inhibits the reaction [3'-O-(4-benzoyl)benzoyladenosine 5'-triphosphate results in increased secretion of IL1B protein]] (PMID 29642561)
- 6-chloro-2,3,4,9-tetrahydro-1H-carbazole-1-carboxamide inhibits the reaction [NAD inhibits the reaction [Oleic Acid results in decreased phosphorylation of INSR protein]] (PMID 25536389)
- NAD inhibits the reaction [Oleic Acid results in decreased phosphorylation of INSR protein] (PMID 25536389)
- [N-(oxo-5,6-dihydrophenanthridin-2-yl)-N,N-dimethylacetamide hydrochloride co-treated with NAD] inhibits the reaction [Oleic Acid results in decreased phosphorylation of INSR protein] (PMID 25536389)
- NAD affects the reaction [MTARC1 protein results in increased reduction of trimethyloxamine] (PMID 29856598)
- NADK protein results in increased phosphorylation of NAD (PMID 22954684)
- [NADSYN1 protein co-treated with Ammonium Chloride co-treated with nicotinic acid adenine dinucleotide co-treated with Adenosine Triphosphate] results in increased chemical synthesis of NAD (PMID 12547821)
- NAMPT protein results in increased chemical synthesis of NAD (PMID 25505128)
- [PARP1 protein co-treated with NAD] results in increased ADP-ribosylation of NR1H3 protein (PMID 27026705)
- [2,5,2',5'-tetrachlorobiphenyl results in increased activity of PARP1 protein] which results in decreased abundance of NAD (PMID 19433264)
- [3,4,3',4'-tetrachlorobiphenyl results in increased activity of PARP1 protein] which results in decreased abundance of NAD (PMID 19433264)
- [3-aminobenzamide results in decreased activity of PARP1 protein] inhibits the reaction [Tetrachlorodibenzodioxin results in decreased abundance of NAD] (PMID 17669606)
- [benzamide results in decreased activity of PARP1 protein] inhibits the reaction [Tetrachlorodibenzodioxin results in decreased abundance of NAD] (PMID 17669606)
- [coumarin results in decreased activity of PARP1 protein] inhibits the reaction [Tetrachlorodibenzodioxin results in decreased abundance of NAD] (PMID 17669606)
- Hydrogen Peroxide affects the reaction [PARP1 protein mutant form affects the abundance of NAD] (PMID 27694308)
- [NAD co-treated with Oleic Acid] results in increased activity of PARP1 protein (PMID 25536389)
- N-(oxo-5,6-dihydrophenanthridin-2-yl)-N,N-dimethylacetamide hydrochloride inhibits the reaction [[NAD co-treated with Oleic Acid] results in increased activity of PARP1 protein] (PMID 25536389)
- PARP1 protein affects the reaction [Hydrogen Peroxide results in decreased abundance of NAD] (PMID 35778544)
- PARP1 protein mutant form affects the abundance of NAD (PMID 27694308)
- PARP1 protein promotes the reaction [Hydrogen Peroxide results in decreased abundance of NAD] (PMID 27694308)
- veliparib inhibits the reaction [Hydrogen Peroxide affects the reaction [PARP1 protein mutant form affects the abundance of NAD]] (PMID 27694308)
- veliparib inhibits the reaction [PARP1 protein mutant form affects the abundance of NAD] (PMID 27694308)
- XRCC1 protein affects the reaction [PARP1 protein affects the reaction [Hydrogen Peroxide results in decreased abundance of NAD]] (PMID 35778544)
- PARP10 protein results in decreased abundance of NAD (PMID 33051211)
- NAD binds to and results in increased activity of RDH10 protein (PMID 25526675)
- NAD binds to and results in increased activity of RDH16 protein (PMID 25526675)
- NAD binds to and results in increased activity of RDH5 protein (PMID 25526675)
- NAD binds to and results in increased activity of SDR16C5 protein (PMID 25526675)
- NAD binds to and results in increased activity of SDR9C7 protein (PMID 25526675)
- 6-chloro-2,3,4,9-tetrahydro-1H-carbazole-1-carboxamide inhibits the reaction [NAD promotes the reaction [Oleic Acid results in decreased activity of SIRT1 protein]] (PMID 25536389)
- NAD promotes the reaction [Oleic Acid results in decreased activity of SIRT1 protein] (PMID 25536389)
- [Resveratrol results in increased abundance of NAD] which results in increased expression of SIRT1 protein (PMID 19928762)
